Triclosan
Mytilus galloprovincialis, Comparative Toxicogenomics Database, MeSH D014260

Triclosan results in decreased expression of mRNA:
- DHCR7, FASN, PAH (PMID 36122805)

Triclosan results in increased expression of mRNA:
- GLUD1, SULT1A1 (PMID 36122805)

Effects on cell and tissue processes:
- Triclosan affects phosphatidylcholine metabolic process, in Digestive System (PMID 36122805)
- Triclosan affects phosphatidylethanolamine metabolic process, in Digestive System (PMID 36122805)
- Triclosan affects phosphatidylglycerol metabolic process, in Digestive System (PMID 36122805)
- Triclosan affects phosphatidylinositol metabolic process, in Digestive System (PMID 36122805)
